Candidate Homo sapiens genes, from OCR of the figure and alias matching: SRC, BAX, POLR3GL, GAN, POLR3G, GRN, LBP, BTNL3, EIF2B1, NOD2, IFNL3, OSCAR, IFNL2, IFNL1, HAVCR2, RNF135, KIR2DL4, GPS2, NLRC3, KIT, CD4, IFNG, BAD, JUN, FOS, MYC, TNF, ELF2, TF

Caption: Functional dissection of the 19-gene panel across tumor cells, T cells, and macrophages. (A) GeneMANIA network illustrating functional interactions between the 19-gene panel and 20 additional related genes. The network reveals dense connectivity, with functional clusters annotated based on literature, including tumor malignancy (e.g., GRN, SRC), protein expression (e.g., EIF2B1), cell survival and apoptosis (e.g., BAX), and immune regulation (e.g., OSCAR, PDE4B). (B) Tumor cell-specific pathway mapping based on KEGG and literature review. Genes such as SRC, GRN, RNF135, and POLR3G contribute to epithelial-mesenchymal transition (EMT), invasion, and survival. LBP engages the CD14-TLR4 axis, potentially activating inflammatory signaling within tumor cells. Downregulation of NLRC3 may relieve suppression of mTOR signaling, further enhancing tumor aggressiveness. (C) T cell-specific functional diagram showing that IL4, IL27RA, and BTNL3 drive Treg/Th2 polarization through JAK-STAT signaling. Reduced expressions of HAVCR2, HHLA2, and KIR2DL4 suggests impaired cytotoxic T cell function, while BAX upregulation indicates enhanced T cell apoptosis. (D) Macrophage-related signaling events indicate activation of NF-κB and inflammasomes by FCGR1A, OSCAR, and NOD2, promoting a chronic inflammatory state. LBP enhances these effects by activating the CD14-MD2-TLR4 complex, leading to IRF3 and AP-1 signaling and increased cytokine release. Suppressed expressions of HAVCR2 and IFNL1 reflect diminished antiviral and anti-tumor responses, while GPS2 is involved in transcriptional control of inflammatory genes. In panels (B-D), red-colored genes represent those significantly upregulated in poor-survival KIRC patients compared to others, while green-colored genes are downregulated in the same comparison. Red arrows indicate pathway activation (upregulation), and green arrows indicate suppression (downregulation)
Paper: A prognostic 19-gene signature and LBP-mediated immune dysregulation define the tumor microenvironment in poor-prognosis KIRC. Chia-Hung Chen, et al. Int J Med Sci. 2026;23(3). PMC12964576, F6
Pathway figure: Functional dissection of the 19-gene panel across tumor cells, T cells, and macrophages
